Organism: Buchnera aphidicola subsp. Schizaphis graminum (strain Sg)

Sub-pathway: L-ornithine from N(2)-acetyl-L-ornithine (linear)
Step 1 of 1: Acetylornithine deacetylase, gene argE (BUsg_044), UniProt P59085, EC 3.5.1.16
  N(2)-acetyl-L-ornithine + H2O = L-ornithine + acetate [RHEA:15941]
  Cofactors: Zn(2+), Co(2+), glutathione
  Location: Cytoplasm
  Evidence for the pathway: by sequence model

Sub-pathway: N(2)-acetyl-L-ornithine from L-glutamate
Step 1 of 4: Amino-acid acetyltransferase, gene argA (BUsg_441), UniProt P59099, EC 2.3.1.1
  L-glutamate + acetyl-CoA = N-acetyl-L-glutamate + CoA + H(+) [RHEA:24292]
  Location: Cytoplasm
Step 2 of 4: Acetylglutamate kinase, gene argB (BUsg_046), UniProt P59098, EC 2.7.2.8
  N-acetyl-L-glutamate + ATP = N-acetyl-L-glutamyl 5-phosphate + ADP [RHEA:14629]
  Location: Cytoplasm
  Function: Catalyzes the ATP-dependent phosphorylation of N-acetyl-L-glutamate.
  Evidence for the pathway: by sequence model
Step 3 of 4: N-acetyl-gamma-glutamyl-phosphate reductase, gene argC (BUsg_045), UniProt Q8KA61, EC 1.2.1.38
  N-acetyl-L-glutamate 5-semialdehyde + phosphate + NADP(+) = N-acetyl-L-glutamyl 5-phosphate + NADPH + H(+) [RHEA:21588]
  Location: Cytoplasm
  Function: Catalyzes the NADPH-dependent reduction of N-acetyl-5-glutamyl phosphate to yield N-acetyl-L-glutamate 5-semialdehyde.
  Evidence for the pathway: by sequence model
Step 4 of 4: Acetylornithine/succinyldiaminopimelate aminotransferase, gene argD (BUsg_515), UniProt P59086, EC 2.6.1.11, 2.6.1.17
  N(2)-acetyl-L-ornithine + 2-oxoglutarate = N-acetyl-L-glutamate 5-semialdehyde + L-glutamate [RHEA:18049]
  N-succinyl-(2S,6S)-2,6-diaminopimelate + 2-oxoglutarate = (S)-2-succinylamino-6-oxoheptanedioate + L-glutamate [RHEA:11960]
  Cofactors: pyridoxal 5'-phosphate
  Location: Cytoplasm
  Function: Involved in both the arginine and lysine biosynthetic pathways.
  Evidence for the pathway: by sequence model

Sub-pathway: carbamoyl phosphate from bicarbonate
Step 1 of 1: Carbamoyl phosphate synthase small chain, gene carA (BUsg_138), UniProt Q8K9Z6, EC 6.3.5.5
  hydrogencarbonate + L-glutamine + 2 ATP + H2O = carbamoyl phosphate + L-glutamate + 2 ADP + phosphate + 2 H(+) [RHEA:18633]
  L-glutamine + H2O = L-glutamate + NH4(+) [RHEA:15889]
  Evidence for the pathway: by sequence model
Step 1 of 1: Carbamoyl phosphate synthase large chain, gene carB (BUsg_137), UniProt Q8K9Z7, EC 6.3.4.16, 6.3.5.5
  hydrogencarbonate + L-glutamine + 2 ATP + H2O = carbamoyl phosphate + L-glutamate + 2 ADP + phosphate + 2 H(+) [RHEA:18633]
  hydrogencarbonate + NH4(+) + 2 ATP = carbamoyl phosphate + 2 ADP + phosphate + 2 H(+) [RHEA:18029]
  Cofactors: Mg(2+), Mn(2+)
  Evidence for the pathway: by sequence model

Sub-pathway: L-arginine from L-ornithine and carbamoyl phosphate
Step 1 of 3: Ornithine carbamoyltransferase, gene argI (BUsg_356), UniProt P59100, EC 2.1.3.3
  carbamoyl phosphate + L-ornithine = L-citrulline + phosphate + H(+) [RHEA:19513]
  Location: Cytoplasm
Step 2 of 3: Argininosuccinate synthase, gene argG (BUsg_047), UniProt Q8KA60, EC 6.3.4.5
  L-citrulline + L-aspartate + ATP = 2-(N(omega)-L-arginino)succinate + AMP + diphosphate + H(+) [RHEA:10932]
  Location: Cytoplasm
  Evidence for the pathway: by sequence model
Step 3 of 3: Argininosuccinate lyase, gene argH (BUsg_048), UniProt Q8KA59, EC 4.3.2.1
  2-(N(omega)-L-arginino)succinate = fumarate + L-arginine [RHEA:24020]
  Location: Cytoplasm
  Evidence for the pathway: by sequence model

Pathway: L-arginine biosynthesis (amino-acid biosynthesis) in Buchnera aphidicola subsp. Schizaphis graminum (strain Sg).
